Immune responses to different Uropathogens call individual interventions for bladder infection
The immune responses to different Uropathogens call individual interventions for bladder infection. Linlong Li, et al. Front Immunol. 2022;13:953354. PMC9445553, F6

Immune responses to P. mirabilis, Paeruginosa and Candida spp. in the bladder. (A) Before adhesion, THP and RNase 7 resist the adhesion and invasion of P.mirabilis to the bladder, and P.mirabilis has countermeasures by expressing extracellular metalloprotease ZapA, which has hydrolytic activity. In addition, ZapA can hydrolyze complement (C1q and C3), LL-37, and human hBD in the urine. Notably, BECs can produce CCL20, CXCL2, and CCL2, and then promote numbers of leukocytes migrate to the epithelium, the specific role of which is not determined. (B) Under the iron restriction, P.aeruginosa has a stronger colonization ability on BECs. Once P.aeruginosa adheres to the BECs, the BECs increase the expression of MIP-1α to recruit neutrophils, which against the bladder infection of P.aeruginosa. (C) In the urine, THP and LL-37 respectively bind to the Als3 and Xog1p glycoprotein of Candida to inhibit adhesion. After Candida adhesion, BECs express COX-2 through EGFR-ERK/p38-RSK-CREB-1 pathway, leading to the synthesis of prostaglandins, which mediate the occurrence of inflammation. BECs, bladder epithelial cells; Candida, Candida spp; CCL20, c-c chemokine ligand 20; COX-2, cyclooxygenase-2; CREB-1, cAMP-response element-binding protein-1; CXCL2, C-X-C motif chemokine ligand 2; EGFR, epidermal growth factor receptor; ERK, extracellular regulated protein kinases; hBD, β-defensin; MIP-1α, macrophage inflammatory protein-1α; P.aeruginosa, Pseudomonas aeruginosa; P. mirabilis, Proteus mirabilis; RNase 7, ribonuclease 7; RSK, ribosomal s6 kinase; THP, tamm-horsfall protein.

Text mining of the figure suggests these Homo sapiens genes: CCL20, CXCL2, CCL2, RNASE7, EGFR, HBD
Text mining of the figure suggests these Mus musculus genes: Ccl20, Cxcl2, Ccl2, Egfr
